GLRX2 (glutaredoxin 2)
Signalling relations curated in SPIKE. Organism: Homo sapiens.

Upstream: MYC activates (+) GLRX2 by transcription regulation. MYC putative target genes [Zeller 2006, PMID 17093053]